Curated chemical-gene interactions, Comparative Toxicogenomics Database
Organism: Gallus gallus

The compound results in decreased expression of mRNA:
- OTX2 (PMID 9006080)

The compound results in increased expression of mRNA:
- RARB (PMID 9006080)

Interactions in context:
- [Bexarotene co-treated with the compound] results in increased expression of HOXB1 mRNA (PMID 9006080)
- the compound promotes the reaction [Bexarotene results in increased expression of HOXB6 mRNA] (PMID 9006080)
- the compound promotes the reaction [Bexarotene results in increased expression of HOXB8 mRNA] (PMID 9006080)
- Bexarotene inhibits the reaction [the compound results in decreased expression of OTX2 mRNA] (PMID 9006080)
- the compound promotes the reaction [Bexarotene results in increased expression of RARB mRNA] (PMID 9006080)
- Bexarotene promotes the reaction [the compound results in increased expression of RARB mRNA] (PMID 9006080)

Compound: 4-(2-(5,6,7,8-tetrahydro-5,5,8,8-tetramethyl-2-naphthalenyl)-1-propenyl)benzoic acid (MeSH C038864)
